TCF7L2
Type: protein
Organism: Homo sapiens
Identifier: Q9NQB0
Protein name: Transcription factor 7-like 2

Curated causal relations that act on it:
1. CTNNB1 (Catenin beta-1) up-regulates the activity of TCF7L2 by binding.
  Evidence (PMID 20492721; Homo sapiens): Hypophosphorylation of β-catenin and translocation into the nucleus leads to binding with members of the lymphoid-enhancer-binding factor/T-cell-specific transcription factor (LEF/TCF) family and activation of WNT target genesAs a member of LEF/TCF family, transcription factor 7 like 2 (Tcf7l2, formerly called Tcf4) is an important transcription factor triggering the downstream responsive genes of WNT signaling
2. CSNK2A1 (Casein kinase II subunit alpha) up-regulates the activity of TCF7L2 by phosphorylation at Ser60 (ETNQNSSsDSEAERR), Ser58 (ESETNQNsSSDSEAE), Ser59 (SETNQNSsSDSEAER).
  Evidence (PMID 11711551; in vitro): We show here that Tcf-4 can be phosphorylated in vitro by protein kinase CK2 stoichiometrically in amino acids Ser-58-Ser-59-Ser-60. Phosphorylation of these residues does not modify the interaction of Tcf-4 with beta-catenin but reduces its association to plakoglobin.   Experiments performed using a Tcf-4 mutant with decreased interaction to plakoglobin demonstrated that binding to this protein negatively affected the transcriptional activity of Tcf-4.
3. CSNK2A2 (Casein kinase II subunit alpha') up-regulates the activity of TCF7L2 by phosphorylation at Ser59 (SETNQNSsSDSEAER), Ser58 (ESETNQNsSSDSEAE), Ser60 (ETNQNSSsDSEAERR).
  Evidence (PMID 11711551; in vitro): We show here that Tcf-4 can be phosphorylated in vitro by protein kinase CK2 stoichiometrically in amino acids Ser-58-Ser-59-Ser-60. Phosphorylation of these residues does not modify the interaction of Tcf-4 with beta-catenin but reduces its association to plakoglobin.   Experiments performed using a Tcf-4 mutant with decreased interaction to plakoglobin demonstrated that binding to this protein negatively affected the transcriptional activity of Tcf-4.
4. TNIK (TRAF2 and NCK-interacting protein kinase) up-regulates TCF7L2 by phosphorylation at Ser177 (QALKDARsPSPAHIV).
  Evidence (PMID 20530691; Homo sapiens, colonic cancer cell): Here, we report that tnik is an activating kinase for tcf4 and essential for colorectal cancer growth. Tnik, but not its catalytically inactive mutant, phosphorylated the conserved serine 154 residue of tcf4.
5. NLK (Serine/threonine-protein kinase NLK) down-regulates TCF7L2 by phosphorylation at Thr212 (TYSNEHFtPGNPPPH), Thr201 (PHHVHPLtPLITYSN).
  Evidence (PMID 12556497; Homo sapiens): Nlk phosphorylates lef-1/tcf on two serine/threonine residues located in its central region. Mutation of both residues to alanine enhanced lef-1 transcriptional activity and rendered it resistant to inhibition by nlk.
6. NLK (Serine/threonine-protein kinase NLK) down-regulates the quantity of TCF7L2 by phosphorylation.
  Evidence (PMID 16714285; Homo sapiens, HEK-293 cell): NLK Augments the Ubiquitylation Activity of NARF against TCF/LEF. ctivation of NLK induced by unknown ligands leads to the phosphorylation of TCF/LEF. NARF then acts on TCF/LEF as an E3 ubiquitin-ligase and, together with E1 and E2 ubiquitylation enzymes, catalyze the ubiquitylation of TCF/LEF. Finally, ubiquitylated TCF/LEF is degraded by the 26 S proteasome.
7. RNF138 (E3 ubiquitin-protein ligase RNF138) destabilizes TCF7L2 by polyubiquitination.
  Evidence (PMID 16714285; Homo sapiens, HEK-293 cell): Here, we show that NARF induces the ubiquitylation of TCF/LEF in vitro and in vivo, and functions as an E3 ubiquitin-ligase that specifically cooperates with the E2 conjugating enzyme E2-25K. We found that NLK augmented NARF binding and ubiquitylation of TCF/LEF, and this required NLK kinase activity. The ubiquitylated TCF/LEF was subsequently degraded by the proteasome.